Pentose and glucuronate interconversion in Escherichia fergusonii (strain ATCC 35469 / DSM 13698 / CCUG 18766 / IAM 14443 / JCM 21226 / LMG 7866 / NBRC 102419 / NCTC 12128 / CDC 0568-73)

Class: Carbohydrate metabolism

Member: Altronate oxidoreductase, gene uxaB (EFER_1553), UniProt B7LRD0, EC 1.1.1.58
  D-altronate + NAD(+) = keto-D-tagaturonate + NADH + H(+) [RHEA:17813]
  Evidence for the pathway: by sequence model
Member: Uronate isomerase, gene uxaC (EFER_4383), UniProt B7LMX3, EC 5.3.1.12
  D-glucuronate = D-fructuronate [RHEA:13049]
  aldehydo-D-galacturonate = keto-D-tagaturonate [RHEA:27702]
  Evidence for the pathway: by sequence model
Member: Mannonate dehydratase, gene uxuA (EFER_3030), UniProt B7LQG3, EC 4.2.1.8
  D-mannonate = 2-dehydro-3-deoxy-D-gluconate + H2O [RHEA:20097]
  Cofactors: Fe(2+), Mn(2+)
  Function: Catalyzes the dehydration of D-mannonate.
  Evidence for the pathway: by sequence model
